MNXR179212: phosphatidylserine decarboxylase, yeast-specific, mitochondrial

Reaction: 100 CO2 (MNXM13) + psetha_BS (MNXM680908) = ps_BS (MNXM732667)
Not balanced or not checked.
Compounds:
- CO2 (MNXM13; chebi:16526), CO2, charge 0, SMILES O=C=O
- psetha_BS (MNXM680908; seedM:cpd29688)
- ps_BS (MNXM732667; seedM:cpd29687)

The same reaction in each source database:
- ModelSEED rxn30425 (phosphatidylserine decarboxylase, yeast-specific, mitochondrial; PSERDm_SC; phosphatidylserine decarboxylase, yeast-specific): H+ + 0.01 ps_BS = CO2 + 0.01 psetha_BS
- ModelSEED rxn39088 (phosphatidylserine decarboxylase, yeast-specific, vacuolar; PSERDv_SC; phosphatidylserine decarboxylase, yeast-specific): H+ + 0.01 ps_BS = CO2 + 0.01 psetha_BS
